EC 3.1.26.13: retroviral ribonuclease H (BRENDA) (part 1 of 13)
Reaction: Endohydrolysis of RNA in RNA/DNA hybrids. Three different cleavage modes: 1. sequence-specific internal cleavage of RNA. Human immunodeficiency virus type 1 and Moloney murine leukemia virus enzymes prefer to cleave the RNA strand one nucleotide away from the RNA-DNA junction. 2. RNA 5'-end directed cleavage 13-19 nucleotides from the RNA end. 3. DNA 3'-end directed cleavage 15-20 nucleotides away from the primer terminus.
Class: Hydrolases > Acting on ester bonds > Endoribonucleases producing 5'-phosphomonoesters
Synonyms: HIV-1 reverse transcriptase, HIV-1 RT-associated RNase H, human immunodeficiency virus reverse transcriptase, human immunodeficiency virus reverse transcriptase-associated ribonuclease H, M-MuLV RT RNase H, reverse transcriptase, reverse transcriptase-associated ribonuclease H, ribonuclease H, RNase H, RT RNase H, RT-RNase H

Protein:
- Moloney murine leukemia virus, Human immunodeficiency virus 1, Saccharomyces cerevisiae, Avian myeloblastosis virus, Human Immunodeficiency Virus, murine leukemia virus [Roth 1985, Rausch 2002, Lener 2002, Sevilya 2001, Sevilya 2003, Schultz 2006, Schultz 2004, Fuji 2009, Waters 2009, Allen 1996, Mizrahi 1989, Furfine 1991, Peliska 1994, Cirino 1995, Ghosh 1997, Gabbara 1999, Davis 2000, Starnes 1989, Cirino 1993, Volkmann 1993, Ghosh 1995, Rausch 1997, Misra 1998, Schultz 2000, Gao 1999]
- further papers [Moelling 1989, Fu 1992, Brincat 2002, Nikolenko 2005, Julias 2002, Goedken 1999, Kern 1998, Temiz 2002, Davies II 1991, Jones 2007, Di Grandi 2010, Mizuno 2010, Kharlamova 2009, Kirschberg 2009, Esposito 2009, Wahba 2010, Talele 2009, Billamboz 2011b, Radzvilavicius 2012, Broecker 2012, Corona 2014, Muchiri 2013, Ilina 2012, Velthuisen 2014, Corona 2013]
- further papers [Beilhartz 2014, Costi 2014, Himmel 2014, Zheng 2012, Alvarez 2013, Zheng 2014, Kankanala 2017, Boso 2015]
- HIV; Human immunodeficiency virus 1 [Wang 2018a]
- HIV-1; Human immunodeficiency virus 1, Human immunodeficiency virus 1 HXB2, Human Immunodeficiency Virus, Human immunodeficiency virus 1 HXB-2, Human immunodeficiency virus type 1 group M subtype B, Human immunodeficiency virus type 1 group M subtype B BH10 [Brehm 2008, Xu 2010, Farias 2011, Yanagita 2011, Billamboz 2011a, Esposito 2011, Biondi 2010, Chung 2011, Wang 2010, Lu 2010, Delviks-Frankenberry 2010, Singh 2010, Beilhartz 2010, Wang 2018b, Tang 2019, Moelling 2017, Li 2016, Tang 2016, Oda 2019, Permanasari 2015, Ngoutane Mfopa 2018, Figiel 2017, Yang 2018]
- HIV-1; HIV-1ESP49; Human immunodeficiency virus type 1 group O subtype B, Human immunodeficiency virus type 1 group O subtype B ESP49 [Luczkowiak 2018]
- HIV-1; HIV-2; Human Immunodeficiency Virus [Herzig 2015]
- HIV-2; Human immunodeficiency virus 2 [Beilhartz 2010]
- MoMuLV; Moloney murine leukemia virus [Kumar 2010]
- derived from clade B; derived from clade C; derived from CRF01 A_E; Human immunodeficiency virus 1 [Fuji 2009]
- low level of RNase H activity; Human immunodeficiency virus 2, Human immunodeficiency virus 2 D-194, Human immunodeficiency virus 2 ROD [Sevilya 2001]
- gag-pol (P03366); Human immunodeficiency virus 1 [Hachiya 2009, Seckler 2009, Himmel 2009, Das 2014]
- gag-pol (P03366) (HIV-1); Human immunodeficiency virus 1, Human immunodeficiency virus type 1 group M subtype B, Human immunodeficiency virus type 1 group M subtype B BH10 [Sarafianos 2001, Corona 2016, Luczkowiak 2018, Boyer 2018, Slack 2015]
- gag-pol (P04585) (HIV-1); Human immunodeficiency virus 1 [Zheng 2016]
- gag-pol (P05959) (HIV-1); Human immunodeficiency virus 1, Human immunodeficiency virus 1 RF [Murelli 2016]
- gag-pol (P0C6F2) (HIV-1); Human immunodeficiency virus 1, Human immunodeficiency virus 1 HXB2 [Su 2010]

Reaction and mechanism:
- Endohydrolysis of RNA in RNA/DNA hybrids. Three different cleavage modes: 1. sequence-specific internal cleavage of RNA. Human immunodeficiency virus type 1 and Moloney murine leukemia virus enzymes prefer to cleave the RNA strand one nucleotide away from the RNA-DNA junction. 2. RNA 5'-end directed cleavage 13-19 nucleotides from the RNA end. 3. DNA 3'-end directed cleavage 15-20 nucleotides away from the primer terminus. (cleavage reaction mechanism and substrate specificity of HIV-1 RNase H, overview); Human immunodeficiency virus 1 [Sarafianos 2001]

Natural substrates and products:
- 5'end-directed RNase H of reverse transcriptase; Human immunodeficiency virus 1 [Wang 2010]
- HIV-1 reverse transcriptase has two enzymatic functions, DNA polymerase and RNase H activities; Human immunodeficiency virus 1 [Yanagita 2011]
- Moloney murine leukemia virus reverse transcriptase, M-MuLV RT, is a domain structured enzyme that has the N-terminally located DNA polymerization activity and C-terminally located RNase H activity, which interferes with the efficient synthesis of long cDNA molecules; Moloney murine leukemia virus [Radzvilavicius 2012]
- Moloney murine leukemia virus reverse transcriptase, MMLV RT, shows DNA polymerization activity and RNase H activity. Stabilization of the reverse transcriptase activity by eliminating the RNase H activity, overview; Moloney murine leukemia virus [Mizuno 2010]
- RNase H functions as an endonuclease that specifically cleaves the RNA moiety of RNA/DNA hybrids, substrate binding and reaction mechanism, overview; Human immunodeficiency virus 1, Human immunodeficiency virus 2 [Beilhartz 2010]
- a DNA/RNA hybrid can simultaneously engage both active sites. Of the tested interconverting reverse transcriptase-DNA/RNA species, 43% are active for both sites simultaneously, 27% show only polymerase activity, and the remaining 30% are nonproductive. A string of at least 4-6 nucleotides downstream of the cleaving site is required for efficient RNA cleavage. During processive nucleotide incorporation, sequential rounds of RNA cleavage occur each time after about 6 nucleotides are incorporated, during processive primer extension, diphosphate release is rate-limiting. Although polymerization is efficient and processive, RNase H is inefficient and periodic. This combination allows the two catalytic centers of HIVRT to work simultaneously at similar speeds without being tightly coupled; Human immunodeficiency virus 1 [Li 2016]
- retroviral reverse transcriptase also possesses a ribonuclease H activity, an enzyme which cleaves the RNA strand of RNA/DNA hetroduplex; Moloney murine leukemia virus [Kumar 2010]
- additional information; comment, then products: conserved residues in the connection subdomain and C-terminal ribonuclease H, RNase H, domain of HIV-1 RT contact the nascent DNA primer and modulate the trajectory of the template relative to the RNase H catalytic center. Within the RNase H domain, these residues include Thr473, Glu475, Lys476, Tyr501, and Ile505, while His539 and Asn474 interact with the scissile phosphate of the RNA template,m substrate recognition and binding, overview (not stated); Human immunodeficiency virus 1 [Rausch 2002]
- additional information; comment, then products: HIV RNase H cleaves viral RNA at multiple stages of reverse transcription with at least three distinct modes: random internal cleavages, DNA 3' end-directed and polymerase dependent cleavages, and RNA 5' end-directed cleavages. A biochemical assay uses the HTS-1 RNA/DNA substrate to specifically probe random internal cleavage, which is believed to be the dominant mode of RNA cutting (not stated); Human immunodeficiency virus 1 [Kankanala 2017]
- RNA-DNA duplex + H2O -> ?; Human immunodeficiency virus 1 [Alvarez 2013]
- RNA-DNA hybrid + H2O -> ?; Human Immunodeficiency Virus, Human immunodeficiency virus 1 [Broecker 2012, Zheng 2012]

References:
[Roth 1985] Roth, M.J.; Tanese, N.; Goff, S.P. Purification and characterization of murine retroviral reverse transcriptase expressed in Escherichia coli (1985), J. Biol. Chem., 260, 9326-9335.
[Rausch 2002] Rausch, J.W.; Lener, D.; Miller, J.T.; Julias, J.G.; Hughes, S.H.; Le Grice, S.F.J. Altering the RNase H primer grip of human immunodeficiency virus reverse transcriptase modifies cleavage specificity (2002), Biochemistry, 41, 4856-4865.
[Lener 2002] Lener, D.; Budihas, S.R.; Le Grice, S.F.J. Mutating conserved residues in the ribonuclease H domain of Ty3 reverse transcriptase affects specialized cleavage events (2002), J. Biol. Chem., 277, 26486-26495.
[Sevilya 2001] Sevilya, Z.; Loya, S.; Hughes, S.H.; Hizi, A. The ribonuclease H activity of the reverse transcriptases of human immunodeficiency viruses type 1 and type 2 is affected by the thumb subdomain of the small protein subunits (2001), J. Mol. Biol., 311, 957-971.
[Sevilya 2003] Sevilya, Z.; Loya, S.; Duvshani, A.; Adir, N.; Hizi, A. Mutagenesis of cysteine 280 of the reverse transcriptase of human immunodeficiency virus type-1: The effects on the ribonuclease H activity (2003), J. Mol. Biol., 327, 19-30.
[Schultz 2006] Schultz, S.J.; Zhang, M.; Champoux, J.J. Sequence, distance, and accessibility are determinants of 5'-end-directed cleavages by retroviral RNases H (2006), J. Biol. Chem., 281, 1943-1955.
[Schultz 2004] Schultz, S.J.; Zhang, M.; Champoux, J.J. Recognition of internal cleavage sites by retroviral RNases H (2004), J. Mol. Biol., 344, 635-652.
[Brehm 2008] Brehm, J.H.; Mellors, J.W.; Sluis-Cremer, N. Mechanism by which a glutamine to leucine substitution at residue 509 in the ribonuclease H domain of HIV-1 reverse transcriptase confers zidovudine resistance (2008), Biochemistry, 47, 14020-14027.
[Fuji 2009] Fuji, H.; Urano, E.; Futahashi, Y.; Hamatake, M.; Tatsumi, J.; Hoshino, T.; Morikawa, Y.; Yamamoto, N.; Komano, J. Derivatives of 5-nitrofuran-2-carboxylic acid carbamoyl methyl ester inhibit RNase H activity associated with HIV-1 reverse transcriptase (2009), J. Med. Chem., 52, 1380-1387.
[Waters 2009] Waters, J.; ONeal, W.; White, K.; Wakeford, C.; Lansdon, E.; Harris, J.; Svarovskaia, E.; Miller, M.; Borroto-Esoda, K. Mutations in the thumb-connection and RNase H domain of HIV type-1 reverse transcriptase of antiretroviral treatment-experienced patients (2009), Antivir. Ther. (Lond. ), 14, 231-239.
[Allen 1996] Allen, S.; Krawczyk, S.; McGee, L.; Bischofberger, N.; Mulato, A.; Cherrington, J. Inhibition of HIV-1 RNase H activity by nucleotide dimers and monomers (1996), Antiviral Chem. Chemother., 7, 37-45.
[Mizrahi 1989] Mizrahi, V. Analysis of the ribonuclease H activity of HIV-1 reverse transcriptase using RNA-DNA hybrid substrates derived from the gag region of HIV-1 (1989), Biochemistry, 28, 9088-9094.
[Furfine 1991] Furfine, E.S.; Reardon, J.E. Human immunodeficiency virus reverse transcriptase ribonuclease H: specificity of tRNA(Lys3)-primer excision (1991), Biochemistry, 30, 7041-7046.
[Peliska 1994] Peliska, J.A.; Balasubramanian, S.; Giedroc, D.P.; Benkovic, S.J. Recombinant HIV-1 nucleocapsid protein accelerates HIV-1 reverse transcriptase catalyzed DNA strand transfer reactions and modulates RNase H activity (1994), Biochemistry, 33, 13817-13823.
[Cirino 1995] Cirino, N.M.; Cameron, C.E.; Smith, J.S.; Rausch, J.W.; Roth, M.J.; Benkovic, S.J.; Le Grice, S.F. Divalent cation modulation of the ribonuclease functions of human immunodeficiency virus reverse transcriptase (1995), Biochemistry, 34, 9936-9943.
[Ghosh 1997] Ghosh, M.; Williams, J.; Powell, M.D.; Levin, J.G.; Le Grice, S.F. Mutating a conserved motif of the HIV-1 reverse transcriptase palm subdomain alters primer utilization (1997), Biochemistry, 36, 5758-5768.
[Gabbara 1999] Gabbara, S.; Davis, W.R.; Hupe, L.; Hupe, D.; Peliska, J.A. Inhibitors of DNA strand transfer reactions catalyzed by HIV-1 reverse transcriptase (1999), Biochemistry, 38, 13070-13076.
[Davis 2000] Davis, W.R.; Tomsho, J.; Nikam, S.; Cook, E.M.; Somand, D.; Peliska, J.A. Inhibition of HIV-1 reverse transcriptase-catalyzed DNA strand transfer reactions by 4-chlorophenylhydrazone of mesoxalic acid (2000), Biochemistry, 39, 14279-14291.
[Starnes 1989] Starnes, M.; Cheng, Y. Human immunodeficiency virus reverse transcriptase-associated RNase H activity (1989), J. Biol. Chem., 264, 7073-7077.
[Cirino 1993] Cirino, N.M.; Kalayjian, R.C.; Jentoft, J.E.; Le Grice, S.F. Fluorimetric analysis of recombinant p15 HIV-1 ribonuclease H (1993), J. Biol. Chem., 268, 14743-14749.
[Volkmann 1993] Volkmann, S.; Wohrl, B.; Tisdale, M.; Moelling, K. Enzymatic analysis of two HIV-1 reverse transcriptase mutants with mutations in carboxyl-terminal amino acid residues conserved among retroviral ribonucleases H (1993), J. Biol. Chem., 268, 2674-2683.
[Ghosh 1995] Ghosh, M.; Howard, K.J.; Cameron, C.E.; Benkovic, S.J.; Hughes, S.H.; Le Grice, S.F. Truncating alpha-helix E of p66 human immunodeficiency virus reverse transcriptase modulates RNase H function and impairs DNA strand transfer (1995), J. Biol. Chem., 270, 7068-7076.
[Rausch 1997] Rausch, J.W.; Le Grice, S.F.J. Substituting a conserved residue of ribonuclease H domain alters substrate hydrolysis by retroviral reverse transcriptase (1997), J. Biol. Chem., 272, 8602-8610.
[Misra 1998] Misra, H.; Pandey, P.; Pandey, V. An enzymatically active chimeric HIV-1 reverse transcriptase (RT) with the RNase-H domain of murine leukemia virus RT exists as a monomer (1998), J. Biol. Chem., 273, 9785-9789.
[Schultz 2000] Schultz, S.J.; Zhang, M.; Kelleher, C.D.; Champoux, J.J. Analysis of plus-strand primer selection, removal, and reutilization by retroviral reverse transcriptases (2000), J. Biol. Chem., 275, 32299-32309.
[Gao 1999] Gao, H.; Sarafianos, S.; Arnold, E.; Hughes, S. Similarities and differences in the RNase H activities of human immunodeficiency virus type 1 reverse transcriptase and Moloney murine leukemia virus reverse transcriptase (1999), J. Mol. Biol., 294, 1097-1113.
[Moelling 1989] Moelling, K.; Schulze, T.; Diringer, H. Inhibition of human immunodeficiency virus type 1 RNase H by sulfated polyanions (1989), J. Virol., 63, 5489-5491.
[Fu 1992] Fu, T.; Taylor, J. When retroviral reverse transcriptases reach the end of their RNA templates (1992), J. Virol., 66, 4271-4278.
[Brincat 2002] Brincat, J.L.; Pfeiffer, J.K.; Telesnitsky, A. RNase H activity is required for high-frequency repeat deletion during Moloney murine leukemia virus replication (2002), J. Virol., 76, 88-95.
[Nikolenko 2005] Nikolenko, G.; Palmer, S.; Maldarelli, F.; Mellors, J.; Coffin, J.; Pathak, V. Mechanism for nucleoside analog-mediated abrogation of HIV-1 replication: Balance between RNase H activity and nucleotide excision (2005), Proc. Natl. Acad. Sci. USA, 102, 2093-2098.
[Julias 2002] Julias, J.; McWilliams, M.; Sarafianos, S.; Arnold, E.; Hughes, S. Mutations in the RNase H domain of HIV-1 reverse transcriptase affect the initiation of DNA synthesis and the specificity of RNase H cleavage in vivo (2002), Proc. Natl. Acad. Sci. USA, 99, 9515-9520.
[Goedken 1999] Goedken, E.R.; Marqusee, S. Metal binding and activation of the ribonuclease H domain from Moloney murine leukemia virus (1999), Protein Eng., 12, 975-980.
[Kern 1998] Kern, G.; Handel, T.; Marqusee, S. Characterization of a folding intermediate from HIV-1 ribonuclease H (1998), Protein Sci., 7, 2164-2174.
[Temiz 2002] Temiz, N.; Bahar, I. Inhibitor binding alters the directions of domain motions in HIV-1 reverse transcriptase (2002), Proteins Struct. Funct. Genet., 49, 61-70.
[Davies II 1991] Davies II, J.; Hostomska, Z.; Hostomsky, Z.; Jordan, S.; Matthews, D. Crystal structure of the ribonuclease H domain of HIV-1 reverse transcriptase (1991), Science, 252, 88-95.
[Jones 2007] Jones, F.D.; Hughes, S.H. In vitro analysis of the effects of mutations in the G-tract of the human immunodeficiency virus type 1 polypurine tract on RNase H cleavage specificity (2007), Virology, 360, 341-349.
[Hachiya 2009] Hachiya, A.; Shimane, K.; Sarafianos, S.G.; Kodama, E.N.; Sakagami, Y.; Negishi, F.; Koizumi, H.; Gatanaga, H.; Matsuoka, M.; Takiguchi, M.; Oka, S. Clinical relevance of substitutions in the connection subdomain and RNase H domain of HIV-1 reverse transcriptase from a cohort of antiretroviral treatment-naive patients (2009), Antiviral Res., 82, 115-121.
[Seckler 2009] Seckler, J.; Howard, K.; Barkley, M.; Wintrode, P. Solution structural dynamics of HIV-1 reverse transcriptase heterodimer (2009), Biochemistry, 48, 7646-7655.
[Di Grandi 2010] Di Grandi, M.; Olson, M.; Prashad, A.S.; Bebernitz, G.; Luckay, A.; Mullen, S.; Hu, Y.; Krishnamurthy, G.; Pitts, K.; OConnell, J. Small molecule inhibitors of HIV RT Ribonuclease H (2010), Bioorg. Med. Chem. Lett., 20, 398-402.
[Mizuno 2010] Mizuno, M.; Yasukawa, K.; Inouye, K. Insight into the mechanism of the stabilization of Moloney murine leukaemia virus reverse transcriptase by eliminating RNase H activity (2010), Biosci. Biotechnol. Biochem., 74, 440-442.
[Kharlamova 2009] Kharlamova, T. Synthesis of phenacyl derivatives of frangula-emodin and their HIV-1 RNase H activity (2009), Chem. Nat. Compd., 45, 500-502.
[Kirschberg 2009] Kirschberg, T.A.; Balakrishnan, M.; Squires, N.H.; Barnes, T.; Brendza, K.M.; Chen, X.; Eisenberg, E.J.; Jin, W.; Kutty, N.; Leavitt, S.; Liclican, A.; Liu, Q.; Liu, X.; Mak, J.; Perry, J.K.; Wang, M.; Watkins, W.J.; Lansdon, E.B. RNase H active site inhibitors of human immunodeficiency virus type 1 reverse transcriptase: design, biochemical activity, and structural information (2009), J. Med. Chem., 52, 5781-5784.
[Esposito 2009] Esposito, F.; Fanti, V.; Marzeddu, R.; Randaccio, P.; Tramontano, E.; Zinzula, L. Validation of a computed radiography device to monitor the HIV-1 RNase H activity (2009), Nucl. Instrum. Meth. Phys. Res. A, 607, 226-228.
[Wahba 2010] Wahba, A.S.; Esmaeili, A.; Damha, M.J.; Hudson, R.H. A single-label phenylpyrrolocytidine provides a molecular beacon-like response reporting HIV-1 RT RNase H activity (2010), Nucleic Acids Res., 38, 1048-1056.
[Himmel 2009] Himmel, D.M.; Maegley, K.A.; Pauly, T.A.; Bauman, J.D.; Das, K.; Dharia, C.; Clark, A.D.; Ryan, K.; Hickey, M.J.; Love, R.A.; Hughes, S.H.; Bergqvist, S.; Arnold, E. Structure of HIV-1 reverse transcriptase with the inhibitor beta-thujaplicinol bound at the RNase H active site (2009), Structure, 17, 1625-1635.
[Talele 2009] Talele, T.; Upadhyay, A.; Pandey, V. Influence of the RNase H domain of retroviral reverse transcriptases on the metal specificity and substrate selection of their polymerase domains (2009), Virol. J., 6, 159-170.
[Xu 2010] Xu, H.; Quan, Y.; Schader, S.; Oliveira, M.; Bar-Magen, T.; Wainberg, M. The M230L nonnucleoside reverse transcriptase inhibitor resistance mutation in HIV-1 reverse transcriptase impairs enzymatic function and viral replicative capacity (2010), Antimicrob. Agents Chemother., 54, 2401-2408.
[Farias 2011] Farias, R.V.; Vargas, D.A.; Castillo, A.E.; Valenzuela, B.; Cote, M.L.; Roth, M.J.; Leon, O. Expression of an Mg2+-dependent HIV-1 RNase H construct for drug screening (2011), Antimicrob. Agents Chemother., 55, 4735-4741.
[Yanagita 2011] Yanagita, H.; Urano, E.; Matsumoto, K.; Ichikawa, R.; Takaesu, Y.; Ogata, M.; Murakami, T.; Wu, H.; Chiba, J.; Komano, J.; Hoshino, T. Structural and biochemical study on the inhibitory activity of derivatives of 5-nitro-furan-2-carboxylic acid for RNase H function of HIV-1 reverse transcriptase (2011), Bioorg. Med. Chem., 19, 816-825.
[Kumar 2010] Kumar, A. Binding of dumbbell oligonucleotides to MoMuLV reverse transcriptase: inhibitory properties of RNase H activity (2010), E-J. Chem., 7, 701-708.
[Billamboz 2011a] Billamboz, M.; Bailly, F.; Lion, C.; Calmels, C.; Andreola, M.L.; Witvrouw, M.; Christ, F.; Debyser, Z.; De Luca, L.; Chimirri, A.; Cotelle, P. 2-hydroxyisoquinoline-1,3(2H,4H)-diones as inhibitors of HIV-1 integrase and reverse transcriptase RNase H domain: influence of the alkylation of position 4 (2011), Eur. J. Med. Chem., 46, 535-546.
[Esposito 2011] Esposito, F.; Kharlamova, T.; Distinto, S.; Zinzula, L.; Cheng, Y.C.; Dutschman, G.; Floris, G.; Markt, P.; Corona, A.; Tramontano, E. Alizarine derivatives as new dual inhibitors of the HIV-1 reverse transcriptase-associated DNA polymerase and RNase H activities effective also on the RNase H activity of non-nucleoside resistant reverse transcriptases (2011), FEBS J., 278, 1444-1457.
[Biondi 2010] Biondi, M.J.; Beilhartz, G.L.; McCormick, S.; Goette, M. N348I in HIV-1 reverse transcriptase can counteract the nevirapine-mediated bias toward RNase H cleavage during plus-strand initiation (2010), J. Biol. Chem., 285, 26966-26975.
[Billamboz 2011b] Billamboz, M.; Bailly, F.; Lion, C.; Touati, N.; Vezin, H.; Calmels, C.; Andreola, M.; Christ, F.; Debyser, Z.; Cotelle, P. Magnesium chelating 2-hydroxyisoquinoline-1,3(2H, 4H)-diones, as inhibitors of HIV-1 integrase and/or the HIV-1 reverse transcriptase ribonuclease H domain: Discovery of a novel selective inhibitor of the ribonuclease H function (2011), J. Med. Chem., 54, 1812-1824.
[Chung 2011] Chung, S.; Himmel, D.; Jiang, J.; Wojtak, K.; Bauman, J.; Rausch, J.; Wilson, J.; Beutler, J.; Thomas, C.; Arnold, E.; Le Grice, S. Synthesis, activity, and structural analysis of novel alpha-hydroxytropolone inhibitors of human immunodeficiency virus reverse transcriptase-associated ribonuclease H (2011), J. Med. Chem., 54, 4462-4473.
[Su 2010] Su, H.P.; Yan, Y.; Prasad, G.S.; Smith, R.F.; Daniels, C.L.; Abeywickrema, P.D.; Reid, J.C.; Loughran, H.M.; Kornienko, M.; Sharma, S.; Grobler, J.A.; Xu, B.; Sardana, V.; Allison, T.J.; Williams, P.D.; Darke, P.L.; Hazuda, D.J.; Munshi, S. Structural basis for the inhibition of RNase H activity of HIV-1 reverse transcriptase by RNase H active site-directed inhibitors (2010), J. Virol., 84, 7625-7633.
[Wang 2010] Wang, J.; Bambara, R.A.; Demeter, L.M.; Dykes, C. Reduced fitness in cell culture of HIV-1 with nonnucleoside reverse transcriptase inhibitor-resistant mutations correlates with relative levels of reverse transcriptase content and RNase H activity in virions (2010), J. Virol., 84, 9377-9389.
[Radzvilavicius 2012] Radzvilavicius, T.; Lagunavicius, A. Selective inactivation of M-MuLV RT RNase H activity by site-directed PEGylation: an improved ability to synthesize long cDNA molecules (2012), New Biotechnol., 29, 285-292.
[Lu 2010] Lu, M.; Ngo, W.; Mei, Y.; Munshi, V.; Burlein, C.; Loughran, M.; Williams, P.; Hazuda, D.; Miller, M.; Grobler, J.; Diamond, T.; Lai, M. Purification of untagged HIV-1 reverse transcriptase by affinity chromatography (2010), Protein Expr. Purif., 71, 231-239.
[Delviks-Frankenberry 2010] Delviks-Frankenberry, K.A.; Nikolenko, G.N.; Pathak, V.K. The connection between HIV drug resistance and RNase H (2010), Viruses, 2, 1476-1503.
[Singh 2010] Singh, K.; Marchand, B.; Kirby, K.; Michailidis, E.; Sarafianos, S. Structural aspects of drug resistance and inhibition of HIV-1 reverse transcriptase (2010), Viruses, 2, 606-638.
[Beilhartz 2010] Beilhartz, G.; Goette, M. HIV-1 ribonuclease H: structure, catalytic mechanism and inhibitors (2010), Viruses, 2, 900-926.
[Sarafianos 2001] Sarafianos, S.G.; Das, K.; Tantillo, C.; Clark, A.D., Jr.; Ding, J.; Whitcomb, J.M.; Boyer, P.L.; Hughes, S.H.; Arnold, E. Crystal structure of HIV-1 reverse transcriptase in complex with a polypurine tract RNA:DNA (2001), EMBO J., 20, 1449-1461.
[Broecker 2012] Broecker, F.; Andrae, K.; Moelling, K. Premature activation of the HIV RNase H drives the virus into suicide: a novel microbicide? (2012), AIDS Res. Hum. Retroviruses, 28, 1397-1403.
[Corona 2014] Corona, A.; Di Leva, F.S.; Thierry, S.; Pescatori, L.; Cuzzucoli Crucitti, G.; Subra, F.; Delelis, O.; Esposito, F.; Rigogliuso, G.; Costi, R.; Cosconati, S.; Novellino, E.; Di Santo, R.; Tramontano, E. Identification of highly conserved residues involved in inhibition of HIV-1 RNase H function by diketo acid derivatives (2014), Antimicrob. Agents Chemother., 58, 6101-6110.
[Muchiri 2013] Muchiri, J.M.; Li, D.; Dykes, C.; Bambara, R.A. Efavirenz stimulates HIV-1 reverse transcriptase RNase H activity by a mechanism involving increased substrate binding and secondary cleavage activity (2013), Biochemistry, 52, 4981-4990.
[Ilina 2012] Ilina, T.; Labarge, K.; Sarafianos, S.G.; Ishima, R.; Parniak, M.A. Inhibitors of HIV-1 reverse transcriptase-associated ribonuclease H activity (2012), Biology, 1, 521-541.
[Velthuisen 2014] Velthuisen, E.J.; Johns, B.A.; Gerondelis, P.; Chen, Y.; Li, M.; Mou, K.; Zhang, W.; Seal, J.W.; Hightower, K.E.; Miranda, S.R.; Brown, K.; Leesnitzer, L. Pyridopyrimidinone inhibitors of HIV-1 RNase H (2014), Eur. J. Med. Chem., 83, 609-616.
[Corona 2013] Corona, A.; Masaoka, T.; Tocco, G.; Tramontano, E.; Le Grice, S.F. Active site and allosteric inhibitors of the ribonuclease H activity of HIV reverse transcriptase (2013), Future Med. Chem., 5, 2127-2139.
[Beilhartz 2014] Beilhartz, G.L.; Ngure, M.; Johns, B.A.; DeAnda, F.; Gerondelis, P.; Goette, M. Inhibition of the ribonuclease H activity of HIV-1 reverse transcriptase by GSK5750 correlates with slow enzyme-inhibitor dissociation (2014), J. Biol. Chem., 289, 16270-16277.
[Costi 2014] Costi, R.; Metifiot, M.; Chung, S.; Cuzzucoli Crucitti, G.; Maddali, K.; Pescatori, L.; Messore, A.; Madia, V.N.; Pupo, G.; Scipione, L.; Tortorella, S.; Di Leva, F.S.; Cosconati, S.; Marinelli, L.; Novellino, E.; Le Grice, S.F.; Corona, A.; Pommier, Y.; Marchand, C.; Di Santo, R. Basic quinolinonyl diketo acid derivatives as inhibitors of HIV integrase and their activity against RNase H function of reverse transcriptase (2014), J. Med. Chem., 57, 3223-3234.
[Himmel 2014] Himmel, D.M.; Myshakina, N.S.; Ilina, T.; Van Ry, A.; Ho, W.C.; Parniak, M.A.; Arnold, E. Structure of a dihydroxycoumarin active-site inhibitor in complex with the RNase H domain of HIV-1 reverse transcriptase and structure-activity analysis of inhibitor analogs (2014), J. Mol. Biol., 426, 2617-2631.
[Zheng 2012] Zheng, X.; Mueller, G.A.; DeRose, E.F.; London, R.E. Metal and ligand binding to the HIV-RNase H active site are remotely monitored by Ile556 (2012), Nucleic Acids Res., 40, 10543-10553.
[Alvarez 2013] Alvarez, M.; Barrioluengo, V.; Afonso-Lehmann, R.N.; Menendez-Arias, L. Altered error specificity of RNase H-deficient HIV-1 reverse transcriptases during DNA-dependent DNA synthesis (2013), Nucleic Acids Res., 41, 4601-4612.
[Zheng 2014] Zheng, X.; Pedersen, L.C.; Gabel, S.A.; Mueller, G.A.; Cuneo, M.J.; DeRose, E.F.; Krahn, J.M.; London, R.E. Selective unfolding of one ribonuclease H domain of HIV reverse transcriptase is linked to homodimer formation (2014), Nucleic Acids Res., 42, 5361-5377.
[Das 2014] Das, K.; Martinez, S.E.; Bandwar, R.P.; Arnold, E. Structures of HIV-1 RT-RNA/DNA ternary complexes with dATP and nevirapine reveal conformational flexibility of RNA/DNA: insights into requirements for RNase H cleavage (2014), Nucleic Acids Res., 42, 8125-8137.
[Corona 2016] Corona, A.; Desantis, J.; Massari, S.; Distinto, S.; Masaoka, T.; Sabatini, S.; Esposito, F.; Manfroni, G.; Maccioni, E.; Cecchetti, V.; Pannecouque, C.; Le Grice, S.; Tramontano, E.; Tabarrini, O. Studies on cycloheptathiophene-3-carboxamide derivatives as allosteric HIV-1 ribonuclease H inhibitors (2016), ChemMedChem, 11, 1709-1720 .
[Kankanala 2017] Kankanala, J.; Kirby, K.A.; Huber, A.D.; Casey, M.C.; Wilson, D.J.; Sarafianos, S.G.; Wang, Z. Design, synthesis and biological evaluations of N-hydroxy thienopyrimidine-2,4-diones as inhibitors of HIV reverse transcriptase-associated RNase H (2017), Eur. J. Med. Chem., 141, 149-161 .
[Wang 2018a] Wang, L.; Tang, J.; Huber, A.D.; Casey, M.C.; Kirby, K.A.; Wilson, D.J.; Kankanala, J.; Xie, J.; Parniak, M.A.; Sarafianos, S.G.; Wang, Z. 6-Arylthio-3-hydroxypyrimidine-2,4-diones potently inhibited HIV reverse transcriptase-associated RNase H with antiviral activity (2018), Eur. J. Med. Chem., 156, 652-665 .
[Wang 2018b] Wang, L.; Tang, J.; Huber, A.D.; Casey, M.C.; Kirby, K.A.; Wilson, D.J.; Kankanala, J.; Parniak, M.A.; Sarafianos, S.G.; Wang, Z. 6-Biphenylmethyl-3-hydroxypyrimidine-2,4-diones potently and selectively inhibited HIV reverse transcriptase-associated RNase H (2018), Eur. J. Med. Chem., 156, 680-691 .
[Tang 2019] Tang, J.; Do, H.T.; Huber, A.D.; Casey, M.C.; Kirby, K.A.; Wilson, D.J.; Kankanala, J.; Parniak, M.A.; Sarafianos, S.G.; Wang, Z. Pharmacophore-based design of novel 3-hydroxypyrimidine-2,4-dione subtypes as inhibitors of HIV reverse transcriptase-associated RNase H tolerance of a nonflexible linker (2019), Eur. J. Med. Chem., 166, 390-399 .
[Moelling 2017] Moelling, K.; Broecker, F.; Russo, G.; Sunagawa, S. RNase H as gene modifier, driver of evolution and antiviral defense (2017), Front. Microbiol., 8, 1745 .
[Li 2016] Li, A.; Li, J.; Johnson, K.A. HIV-1 reverse transcriptase polymerase and RNase H (ribonuclease H) active sites work simultaneously and independently (2016), J. Biol. Chem., 291, 26566-26585 .
[Luczkowiak 2018] Luczkowiak, J.; Matamoros, T.; Menendez-Arias, L. Template-primer binding affinity and RNase H cleavage specificity contribute to the strand transfer efficiency of HIV-1 reverse transcriptase (2018), J. Biol. Chem., 293, 13351-13363 .
[Tang 2016] Tang, J.; Liu, F.; Nagy, E.; Miller, L.; Kirby, K.A.; Wilson, D.J.; Wu, B.; Sarafianos, S.G.; Parniak, M.A.; Wang, Z. 3-Hydroxypyrimidine-2,4-diones as selective active site inhibitors of HIV reverse transcriptase-associated RNase H design, synthesis, and biochemical evaluations (2016), J. Med. Chem., 59, 2648-2659 .
[Oda 2019] Oda, M.; Xi, Z.; Inaba, S.; Slack, R.; Ishima, R. Binding thermodynamics of metal ions to HIV-1 ribonuclease H domain (2019), J. Therm. Anal. Calorim., 135, 2647-2653 .
[Boso 2015] Boso, G.; Oervell, C.; Somia, N. The nature of the N-terminal amino acid residue of HIV-1 RNase H is critical for the stability of reverse transcriptase in viral particles (2015), J. Virol., 89, 1286-1297 .
[Boyer 2018] Boyer, P.L.; Smith, S.J.; Zhao, X.Z.; Das, K.; Gruber, K.; Arnold, E.; Burke, T.R.; Hughes, S.H. Developing and evaluating inhibitors against the RNase H active site of HIV-1 reverse transcriptase (2018), J. Virol., 92, e02203-17 .
[Murelli 2016] Murelli, R.P.; D'Erasmo, M.P.; Hirsch, D.R.; Meck, C.; Masaoka, T.; Wilson, J.A.; Zhang, B.; Pal, R.K.; Gallicchio, E.; Beutler, J.A.; Le Grice, S.F. Synthetic alpha-hydroxytropolones as inhibitors of HIV reverse transcriptase ribonuclease H activity (2016), MedChemComm, 7, 1783-1788 .
[Permanasari 2015] Permanasari, E.D.; Yasukawa, K.; Kanaya, S. Enzymatic activities of RNase H domains of HIV-1 reverse transcriptase with substrate binding domains of bacterial RNases H1 and H2 (2015), Mol. Biotechnol., 57, 526-538 .
[Ngoutane Mfopa 2018] Ngoutane Mfopa, A.; Corona, A.; Eloh, K.; Tramontano, E.; Frau, A.; Boyom, F.F.; Caboni, P.; Tocco, G. Uvaria angolensis as a promising source of inhibitors of HIV-1 RT-associated RNA-dependent DNA polymerase and RNase H functions (2018), Nat. Prod. Res., 32, 640-647 .
[Zheng 2016] Zheng, X.; Pedersen, L.C.; Gabel, S.A.; Mueller, G.A.; DeRose, E.F.; London, R.E. Unfolding the HIV-1 reverse transcriptase RNase H domain - how to lose a molecular tug-of-war (2016), Nucleic Acids Res., 44, 1776-1788 .
[Figiel 2017] Figiel, M.; Krepl, M.; Poznanski, J.; Golab, A.; Sponer, J.; Nowotny, M. Coordination between the polymerase and RNase H activity of HIV-1 reverse transcriptase (2017), Nucleic Acids Res., 45, 3341-3352 .
[Yang 2018] Yang, F.; Zheng, G.; Fu, T.; Li, X.; Tu, G.; Li, Y.H.; Yao, X.; Xue, W.; Zhu, F. Prediction of the binding mode and resistance profile for a dual-target pyrrolyl diketo acid scaffold against HIV-1 integrase and reverse-transcriptase-associated ribonuclease H (2018), Phys. Chem. Chem. Phys., 20, 23873-23884 .
[Slack 2015] Slack, R.L.; Spiriti, J.; Ahn, J.; Parniak, M.A.; Zuckerman, D.M.; Ishima, R. Structural integrity of the ribonuclease H domain in HIV-1 reverse transcriptase (2015), Proteins, 83, 1526-1538 .
[Herzig 2015] Herzig, E.; Hizi, A. The importance of glutamine 294 that affects the ribonuclease H activity of the reverse transcriptase of HIV-2 to viral replication (2015), Virology, 483, 13-20 .